Organism: Bos taurus
Source: Phospho.ELM

Substrates and sites (2):
- P29473: S1179 QEVTSRIRTQSFSLQERHLRG; PMID 11292821
- LIPE (lipase E, hormone sensitive type): S10 KTEPMRRSVSEAALTQPEGP; PMID 2537200

Kinase or kinase group: AMPK group
